Organism: Mus musculus

Ligands in cell-cell communication lists:
- Slpi (Antileukoproteinase): listed by Baccin 2020, ConnectomeDB2025, LIANA mouse consensus; inferred from the human pair; ecm ligand; curators' verdict: correct; PMID 19333378

Receptor: Plscr1
Protein name: Phospholipid scramblase 1